(9Z)-eicosenoate + ATP + CoA = (9Z)-eicosenoyl-CoA + AMP + diphosphate
Rhea reaction RHEA:83347

Left side:
- (9Z)-eicosenoate [gadoleate]: CHEBI:32420; formula C20H37O2, charge -1; SMILES CCCCCCCCCC/C=C\CCCCCCCC(=O)[O-]
- ATP [ATP(4−)]: CHEBI:30616; formula C10H12N5O13P3, charge -4; SMILES Nc1ncnc2c1ncn2[C@@H]1O[C@H](COP(=O)([O-])OP(=O)([O-])OP(=O)([O-])[O-])[C@@H](O)[C@H]1O
- CoA [coenzyme A(4−)]: CHEBI:57287; formula C21H32N7O16P3S, charge -4; SMILES CC(C)(COP(=O)([O-])OP(=O)([O-])OC[C@H]1O[C@@H](n2cnc3c(N)ncnc32)[C@H](O)[C@@H]1OP(=O)([O-])[O-])[C@@H](O)C(=O)NCCC(=O)NCCS
Right side:
- (9Z)-eicosenoyl-CoA [(9Z)-icos-9-enoyl-CoA(4−)]: CHEBI:232891; formula C41H68N7O17P3S, charge -4; SMILES CCCCCCCCCC/C=C\CCCCCCCC(=O)SCCNC(=O)CCNC(=O)[C@H](O)C(C)(C)COP(=O)([O-])OP(=O)([O-])OC[C@H]1O[C@@H](n2cnc3c(N)ncnc32)[C@H](O)[C@@H]1OP(=O)([O-])[O-]
- AMP [adenosine 5'-monophosphate(2−)]: CHEBI:456215; formula C10H12N5O7P, charge -2; SMILES Nc1ncnc2c1ncn2[C@@H]1O[C@H](COP(=O)([O-])[O-])[C@@H](O)[C@H]1O
- diphosphate [diphosphate(3−)]: CHEBI:33019; formula HO7P2, charge -3; SMILES O=P([O-])([O-])OP(=O)([O-])O
Reaction SMILES (left to right): CCCCCCCCCC/C=C\CCCCCCCC(=O)[O-].NC1=NC=NC2=C1N=CN2[C@@H]1O[C@H](COP(=O)([O-])OP(=O)([O-])OP(=O)([O-])[O-])[C@@H](O)[C@H]1O.CC(C)(COP(=O)([O-])OP(=O)([O-])OC[C@H]1O[C@@H](N2C=NC3=C2N=CN=C3N)[C@H](O)[C@@H]1OP(=O)([O-])[O-])[C@@H](O)C(=O)NCCC(=O)NCCS>>CCCCCCCCCC/C=C\CCCCCCCC(=O)SCCNC(=O)CCNC(=O)[C@H](O)C(C)(C)COP(=O)([O-])OP(=O)([O-])OC[C@H]1O[C@@H](N2C=NC3=C2N=CN=C3N)[C@H](O)[C@@H]1OP(=O)([O-])[O-].NC1=NC=NC2=C1N=CN2[C@@H]1O[C@H](COP(=O)([O-])[O-])[C@@H](O)[C@H]1O.O=P([O-])([O-])OP(=O)([O-])O
Status: preliminary, chemically balanced.
Gene Ontology function: GO:0004467 long-chain fatty acid-CoA ligase activity
Comment: Inferred from experimental evidence in parent RHEA:15421.
Specific form of: a long-chain fatty acid + ATP + CoA = a long-chain fatty acyl-CoA + AMP + diphosphate (RHEA:15421)

Enzymes curated in Swiss-Prot (17 proteins, 7 organisms):
- Bos taurus (Bovine): ACSBG1, Long-chain-fatty-acid--CoA ligase ACSBG1 (Q2KHW5; physiological direction left-to-right; by similarity)
- Cavia porcellus (Guinea pig): ACSL1, Long-chain-fatty-acid--CoA ligase 1 (Q9JID6; physiological direction left-to-right; by similarity)
- Homo sapiens (Human): ACSL4, Long-chain-fatty-acid--CoA ligase 4 (O60488; physiological direction left-to-right; by similarity); ACSL3, Fatty acid CoA ligase Acsl3 (O95573; physiological direction left-to-right; by similarity); ACSL1, Long-chain-fatty-acid--CoA ligase 1 (P33121; physiological direction left-to-right; curator inference; PMID:21242590); ACSBG1, Long-chain-fatty-acid--CoA ligase ACSBG1 (Q96GR2; physiological direction left-to-right; curator inference; PMID:12975357); ACSL5, Long-chain-fatty-acid--CoA ligase 5 (Q9ULC5; physiological direction left-to-right; by similarity)
- Macaca fascicularis (Crab-eating macaque) (Cynomolgus monkey): ACSBG1, Long-chain-fatty-acid--CoA ligase ACSBG1 (Q4R4P9; physiological direction left-to-right; by similarity)
- Mus musculus (Mouse): Acsl1, Long-chain-fatty-acid--CoA ligase 1 (P41216; physiological direction left-to-right; curator inference; PMID:21245374); Acsl5, Long-chain-fatty-acid--CoA ligase 5 (Q8JZR0; physiological direction left-to-right; by similarity); Acsbg1, Long-chain-fatty-acid--CoA ligase ACSBG1 (Q99PU5; physiological direction left-to-right; by similarity); Acsl3, Fatty acid CoA ligase Acsl3 (Q9CZW4; physiological direction left-to-right; by similarity)
- Pongo abelii (Sumatran orangutan) (Pongo pygmaeus abelii): ACSL3, Fatty acid CoA ligase Acsl3 (Q5R668; physiological direction left-to-right; by similarity)
- Rattus norvegicus (Rat): Acsl5, Long-chain-fatty-acid--CoA ligase 5 (O88813; physiological direction left-to-right; curator inference; PMID:9722683); Acsl1, Long-chain-fatty-acid--CoA ligase 1 (P18163; physiological direction left-to-right; by similarity); Acsl3, Fatty acid CoA ligase Acsl3 (Q63151; physiological direction left-to-right; curator inference; PMID:8663269); Acsbg1, Long-chain-fatty-acid--CoA ligase ACSBG1 (Q924N5; physiological direction left-to-right; by similarity)

Literature: PMID:26474213
